Signaling Mechanism of Budding, Proliferation, and Tissue Regeneration in Cnidaria
Signaling Mechanism of Budding, Proliferation, and Tissue Regeneration in Cnidaria. Jie Lv, et al. Curr Issues Mol Biol. 2025 Apr;47(4). PMC12025505, F2

Signaling pathway map involved in the budding and proliferation of cnidarians

Text mining of the figure suggests these Homo sapiens genes: LATS2, LATS1, CTNNB1, APC
